Relations of Homo sapiens ZC3H10 in Comparative Toxicogenomics Database, through Pathway Commons
Gene-to-gene relations here were derived automatically, often by joining two papers through a shared chemical. They need not mean that one gene acts on the other.

ZC3H10 has its expression controlled by NOG [PMID 27188386].
ZC3H10 has its state changed by OGA.
ZC3H10 is affected by 2,2',4,4'-Tetrabromodiphenyl ether [PMID 19095052]; CGP 52608 [PMID 28238834]; Delta(9)-tetrahydrocannabinol [PMID 29691375]; N(alpha)-methyl-L-tryptophan [PMID 31054353]; aflatoxin B1 [PMID 27153756]; aristolochic acid A [PMID 33212167]; atrazine [PMID 22378314]; birabresib [PMID 35486664]; diazinon [PMID 22964155]; dorsomorphin [PMID 27188386]; doxorubicin [PMID 29803840]; enzyme inhibitor [PMID 23301498]; genistein [PMID 18847459]; iron dichloride [PMID 35984750]; phenylmercury acetate [PMID 26272509, 27188386]; ribonucleotide; sunitinib [PMID 31533062]; temozolomide [PMID 31758290]; urethane [PMID 28818685]; valproic acid [PMID 29154799].
ZC3H10 is in a complex with RORA.